D-glycero-D-manno-heptose 7-phosphate biosynthesis in Aeromonas salmonicida (strain A449)

Class: Carbohydrate biosynthesis

Sub-pathway: D-glycero-alpha-D-manno-heptose 7-phosphate and D-glycero-beta-D-manno-heptose 7-phosphate from sedoheptulose 7-phosphate
Step 1 of 1: Phosphoheptose isomerase, gene gmhA (ASA_2783), UniProt A4SPH9, EC 5.3.1.28
  2 D-sedoheptulose 7-phosphate = D-glycero-alpha-D-manno-heptose 7-phosphate + D-glycero-beta-D-manno-heptose 7-phosphate [RHEA:27489]
  Cofactors: Zn(2+)
  Location: Cytoplasm
  Function: Catalyzes the isomerization of sedoheptulose 7-phosphate in D-glycero-D-manno-heptose 7-phosphate.
  Evidence for the pathway: by sequence model
